Q43L mutant of neuregulin 2B is a pan-ErbB receptor antagonist
The Q43L mutant of neuregulin 2β is a pan-ErbB receptor antagonist. Kristy J. Wilson, et al. Biochem J. ;443(1):133-144. PMC3960720, Figure 8

ErbB4 agonists and antagonists stimulate the formation of EGFR–ErbB4 heterodimers that possess distinct conformations. Thus ErbB4 agonists and antagonists stimulate ErbB4 tyrosine phosphorylation on distinct sets of tyrosine residues. (A) This could result in differences in ErbB4 coupling to the PI3K/Akt signalling pathway. (B) This could result in differences in ErbB4 coupling to the transcriptional co-regulator YAP. (C) This could result in differences in ErbB4 degradation and turnover.

Text mining of the figure suggests these Homo sapiens genes: NRG2, EGFR, ERBB4
